Compound: 12-Hydroxydodecanoic acid
KEGG compound C08317
Also called: omega-Hydroxydodecanoic acid

Properties
  Formula: C12H24O3
  Exact mass: 216.1725
  Mol weight: 216.32

Classification
  Lipids > FA  Fatty acyls > FA01 Fatty Acids and Conjugates > FA0105 Hydroxy fatty acids

Cross-references
  CAS: 505-95-3
  PubChem: 10515
  ChEBI: 39567
  LIPIDMAPS: LMFA01050039
  KNApSAcK: C00001219
  PDB-CCD: 12H[PDBj]
  NIKKAJI: J182.260H
